SynGO synapse annotation of Mib2
GO-CAM causal activity model. Organism: Rattus norvegicus.
Rationale: Figure 6: confocal imaging of immunofluorescence labeling for Mind Bomb-2 (MIB2) and PSD-95 (DLG4) in cultured rat hippocampal neurons showed partial co-localization. Figure 7: Mib2 associates with the NR2B subunit in the hippocampus. "forskolin treatment resulted in an increase in NR2B phosphorylation (lanes 1 versus 2, top panel), and a corresponding increase in Mib2 co-immunoprecipitation with the NR2B subunit (lanes 1 versus 2, bottom panel). Similar results were obtained when KCl was added at the last 5 min of forskolin treatment to mimic brief neuronal stimulation (Fig. 7, lanes 3 versus 1 and 2). Together these results suggest that in the hippocampus, Mib2 binds NR2B in an activity-dependent manner." Figure 8: Mib2 ubiquitinates the NR2B subunit in a Fyn phosphorylation-dependent manner (in HEK293 cells). Figure 9: Expression of Mib2 depresses NR2B-containing NMDAR channel function in a ubiquitin-dependent manner (in HEK293 cells).. Experimental description: M&M: "For the preparation of primary hippocampal neurons, newborn rats (P0) were decapitated, and hippocampi were dissected bilaterally. " antibody: "Affinity-purified rabbit polyclonal sera directed against a peptide sequence of mouse Mib2 (amino acids (aa) 429 - 443) was generated by New England Peptide (Gardner, MA) (Supplemental Fig. S1). Anti-Mib2 (mouse) antibodies were from Abnova (Taipei, Taiwan)."
Gene products: Mib2

Annotated activities:
1. activity of Mib2 [cell-based assay, confocal microscopy, direct assay, immunodetection assay: PMID 17962190]
   part of: regulation of postsynaptic neurotransmitter receptor internalization (occurs in glutamatergic synapse (part of hippocampal formation)) [PMID 17962190]